EB1-APC-mDia2 complex
Mus musculus, CORUM

The authors showed that EB1 and APC interacted with mDia directly, through domains that were distinct from those that interact with each other.

Functions: cell migration; microtubule cytoskeleton organization; microtubule cytoskeleton
Purification: pull down
Reference: PMID 15311282

Subunits (3):
- Mapre1 (microtubule-associated protein, RP/EB family, member 1): Microtubule-associated protein RP/EB family member 1 
- Diaph3 (diaphanous related formin 3): Protein diaphanous homolog 3
- Apc (APC, WNT signaling pathway regulator): Adenomatous polyposis coli protein
